Na+ Channel Mutation That Causes Both Brugada and Long-QT Syndrome Phenotypes: A Simulation Study of Mechanism (CellML model, repository ModelEngineering/ExplorerSB)

Publication: PMID 11889015

This CellML model represents the wildtype endocardial cell. For more details on the curation status of this model please see this separate notes document.
ABSTRACT: BACKGROUND: Complex physiological interactions determine the functional consequences of gene abnormalities and make mechanistic interpretation of phenotypes extremely difficult. A recent example is a single mutation in the C terminus of the cardiac Na(+) channel, 1795insD. The mutation causes two distinct clinical syndromes, long QT (LQT) and Brugada, leading to life-threatening cardiac arrhythmias. Coexistence of these syndromes is seemingly paradoxical; LQT is associated with enhanced Na(+) channel function, and Brugada with reduced function. METHODS AND RESULTS: Using a computational approach, we demonstrate that the 1795insD mutation exerts variable effects depending on the myocardial substrate. We develop Markov models of the wild-type and 1795insD cardiac Na(+) channels. By incorporating the models into a virtual transgenic cell, we elucidate the mechanism by which 1795insD differentially disrupts cellular electrical behavior in epicardial and midmyocardial cell types. We provide a cellular mechanistic basis for the ECG abnormalities observed in patients carrying the 1795insD gene mutation. CONCLUSIONS: We demonstrate that the 1795insD mutation can cause both LQT and Brugada syndromes through interaction with the heterogeneous myocardium in a rate-dependent manner. The results highlight the complexity and multiplicity of genotype-phenotype relationships, and the usefulness of computational approaches in establishing a mechanistic link between genetic defects and functional abnormalities.
The original paper reference is cited below:
Na+ Channel Mutation That Causes Both Brugada and Long-QT Syndrome Phenotypes: A Simulation Study of Mechanism, Colleen E. Clancy and Yoram Rudy, 2002, Circulation , 105, 1208-1213. PubMed ID: 11889015

Component membrane
  values: V = -89.179 millivolt, R = 8314 joule per kilomole kelvin, T = 310 kelvin, F = 96485 coulomb per mole, Cm = 0.001 microF, stim_start = 3 second, stim_end = 9 second, stim_period = 1, stim_duration = 0.002 second, stim_amplitude = -50 microA per microF
  I_st = {stim_amplitude if time >= stim_start and time <= stim_end and time - stim_start - floor((time - stim_start) / stim_period) * stim_period <= stim_duration; otherwise 0}
  d(V)/dtime = (-1) / Cm * (i_Na + i_Ca_L + i_Ca_T + i_Kr + i_Ks + i_K_Na + i_K_ATP + i_to + i_K1 + i_Kp + i_NaCa + i_p_Ca + i_Na_b + i_Ca_b + i_NaK + i_ns_Ca + I_st)
  dVdt = (-1) / Cm * (i_Na + i_Ca_L + i_Ca_T + i_Kr + i_Ks + i_K_Na + i_K_ATP + i_to + i_K1 + i_Kp + i_NaCa + i_p_Ca + i_Na_b + i_Ca_b + i_NaK + i_ns_Ca + I_st)
Component fast_sodium_current
  values: g_Na = 23.5 milliS per microF
  i_Na = g_Na * P_O_Na * (V - E_Na)
  E_Na = R * T / F * ln(Nao / Nai)
Component Na_channel_states
  values: P_O_Na = 3.286e-13, P_C1 = 4.376e-10, P_C2 = 9.443e-08, P_C3 = 7.645e-06, P_IF = 7.126e-11, P_IC3 = 1.245e-06, P_IC2 = 1.538e-08, P_IM1 = 7.977e-12, P_IM2 = 4.722e-14
  d(P_C3)/dtime = (-(beta_3 + alpha_11)) * P_C3 + alpha_3 * P_IC3 + beta_11 * P_C2
  d(P_C2)/dtime = (-(beta_11 + beta_3 + alpha_12)) * P_C2 + alpha_11 * P_C3 + beta_12 * P_C1 + alpha_3 * P_IC2
  d(P_C1)/dtime = (-(beta_12 + alpha_13 + beta_3)) * P_C1 + alpha_12 * P_C2 + beta_13 * P_O_Na + alpha_3 * P_IF
  d(P_O_Na)/dtime = (-(alpha_2 + beta_13)) * P_O_Na + beta_2 * P_IF + alpha_13 * P_C1
  d(P_IF)/dtime = (-(beta_2 + alpha_3 + alpha_4 + beta_12)) * P_IF + beta_3 * P_C1 + beta_4 * P_IM1 + alpha_2 * P_O_Na + alpha_12 * P_IC2
  d(P_IC3)/dtime = (-(alpha_3 + alpha_11)) * P_IC3 + beta_3 * P_C3 + beta_11 * P_IC2
  d(P_IC2)/dtime = (-(alpha_3 + alpha_12 + beta_11)) * P_IC2 + beta_3 * P_C2 + beta_12 * P_IF + alpha_11 * P_IC3
  d(P_IM1)/dtime = (-(alpha_5 + beta_4)) * P_IM1 + beta_5 * P_IM2 + alpha_4 * P_IF
  d(P_IM2)/dtime = alpha_5 * P_IM1 - beta_5 * P_IM2
  alpha_11 = 3802 / (0.1027 * exp((-V) / 17) + 0.2 * exp((-V) / 150))
  alpha_12 = 3802 / (0.1027 * exp((-V) / 15) + 0.23 * exp((-V) / 150))
  alpha_13 = 3802 / (0.1027 * exp((-V) / 12) + 0.25 * exp((-V) / 150))
  beta_11 = 191.7 * exp((-V) / 20.3)
  beta_12 = 200 * exp((-(V - 5)) / 20.3)
  beta_13 = 220 * exp((-(V - 10)) / 20.3)
  alpha_2 = 9178 * exp(V / 29.68)
  beta_2 = alpha_13 * alpha_2 * alpha_3 / (beta_13 * beta_3)
  alpha_3 = 0.00037933 * exp((-V) / 7.7)
  beta_3 = 8.4 + 0.02 * V
  alpha_4 = alpha_2 / 100
  beta_4 = alpha_3
  alpha_5 = alpha_2 / 95000
  beta_5 = alpha_3 / 50
Component L_type_Ca_channel
  values: gamma_Nai = 0.75, gamma_Nao = 0.75, gamma_Ki = 0.75, gamma_Ko = 0.75, P_Ca = 0.00054 cm per second, P_Na = 6.75e-07 cm per second, P_K = 1.93e-07 cm per second, gamma_Cai = 1, gamma_Cao = 0.341
  I_CaCa = P_Ca * 2^2 * V * F^2 / (R * T) * (gamma_Cai * Cai * exp(2 * V * F / (R * T)) - gamma_Cao * Cao) / (exp(2 * V * F / (R * T)) - 1)
  I_CaNa = P_Na * 1^2 * V * F^2 / (R * T) * (gamma_Nai * Nai * exp(1 * V * F / (R * T)) - gamma_Nao * Nao) / (exp(1 * V * F / (R * T)) - 1)
  I_CaK = P_K * 1^2 * V * F^2 / (R * T) * (gamma_Ki * Ki * exp(1 * V * F / (R * T)) - gamma_Ko * Ko) / (exp(1 * V * F / (R * T)) - 1)
  i_CaCa = d * f * f_Ca * I_CaCa
  i_CaNa = d * f * f_Ca * I_CaNa
  i_CaK = d * f * f_Ca * I_CaK
  i_Ca_L = i_CaCa + i_CaK + i_CaNa
Component L_type_Ca_channel_d_gate
  values: d = 3.085e-06
  E0_d = V + 10
  d_infinity = 1 / (1 + exp((-E0_d) / 6.24))
  tau_d = {0.001 / (0.035 * 6.24) if abs(E0_d) < 1e-05; otherwise 0.001 * d_infinity * (1 - exp((-E0_d) / 6.24)) / (0.035 * E0_d)}
  alpha_d = d_infinity / tau_d
  beta_d = (1 - d_infinity) / tau_d
  d(d)/dtime = alpha_d * (1 - d) - beta_d * d
Component L_type_Ca_channel_f_gate
  values: f = 0.9998
  f_infinity = 1 / (1 + exp((V + 32) / 8)) + 0.6 / (1 + exp((50 - V) / 20))
  tau_f = 0.001 / (0.0197 * exp(-(0.0337 * (V + 10))^2) + 0.02)
  alpha_f = f_infinity / tau_f
  beta_f = (1 - f_infinity) / tau_f
  d(f)/dtime = alpha_f * (1 - f) - beta_f * f
Component L_type_Ca_channel_f_Ca_gate
  values: Km_Ca = 0.0006 millimolar
  f_Ca = 1 / (1 + Cai / Km_Ca)
Component T_type_Ca_channel
  values: g_CaT = 0.05 milliS per microF
  i_Ca_T = g_CaT * b * b * g * (V - E_Ca)
Component T_type_Ca_channel_b_gate
  values: b = 0.000947
  b_inf = 1 / (1 + exp((-(V + 14)) / 10.8))
  tau_b = 0.0037 + 0.0061 / (1 + exp((V + 25) / 4.5))
  d(b)/dtime = (b_inf - b) / tau_b
Component T_type_Ca_channel_g_gate
  values: g = 0.99457
  g_inf = 1 / (1 + exp((V + 60) / 5.6))
  tau_g = {(-0.000875) * V + 0.012 if V <= 0; otherwise 0.012}
  d(g)/dtime = (g_inf - g) / tau_g
Component rapid_delayed_rectifier_potassium_current
  i_Kr = g_Kr * P_O * (V - E_Kr)
  g_Kr = 0.0135 * Ko^0.59
  E_Kr = R * T / F * ln(Ko / Ki)
Component Kr_channel_states
  values: P_O = 1.032e-10, P_C1 = 3.2864e-08, P_C2 = 1.63e-08, P_C3 = 4.951e-06, P_I = 3.135e-11, alpha_in = 2172 per second, beta_in = 1077 per second
  d(P_C3)/dtime = beta * P_C2 - alpha * P_C3
  d(P_C2)/dtime = (-(beta + alpha_in)) * P_C2 + alpha * P_C3 + beta_in * P_C1
  d(P_C1)/dtime = (-(beta_in + alpha_alpha + alpha_alpha)) * P_C1 + alpha_in * P_C2 + beta_beta * P_O + mu * P_I
  d(P_O)/dtime = (-(beta_beta + beta_i)) * P_O + alpha_alpha * P_C1 + alpha_i * P_I
  d(P_I)/dtime = (-(mu + alpha_i)) * P_I + alpha_alpha * P_C1 + beta_i * P_O
  alpha = 55.5 * exp(0.0554715 * (V - 12))
  beta = 2.357 * exp((-0.036588) * V)
  alpha_alpha = 65.5 * exp(0.0554715 * (V - 36))
  beta_beta = 2.9357 * exp((-0.02158) * V)
  alpha_i = 439 * exp((-0.02352) * (V + 25)) * 4.5 / Ko
  beta_i = 656 * exp(0.000942 * V) * 4.5^0.3 / Ko^0.3
  mu = alpha_i * beta_beta * alpha_alpha / (alpha_alpha * beta_i)
Component slow_delayed_rectifier_potassium_current
  values: PNaK = 0.01833
  E_Ks = R * T / F * ln((Ko + PNaK * Nao) / (Ki + PNaK * Nai))
  g_Ks = 0.968 * 0.433 * (1 + 0.6 / (1 + (3.8e-05 / Cai)^1.4))
  i_Ks = g_Ks * xs1 * xs2 * (V - E_Ks)
Component slow_delayed_rectifier_potassium_current_xs1_gate
  values: xs1 = 0.00437
  xs1_infinity = 1 / (1 + exp((-(V - 1.5)) / 16.7))
  tau_xs1 = 0.001 / (7.19e-05 * (V + 30) / (1 - exp((-0.148) * (V + 30))) + 0.000131 * (V + 30) / (exp(0.0687 * (V + 30)) - 1))
  d(xs1)/dtime = (xs1_infinity - xs1) / tau_xs1
Component slow_delayed_rectifier_potassium_current_xs2_gate
  values: xs2 = 0.00437
  xs2_infinity = 1 / (1 + exp((-(V - 1.5)) / 16.7))
  tau_xs2 = 4 * 0.001 / (7.19e-05 * (V + 30) / (1 - exp((-0.148) * (V + 30))) + 0.000131 * (V + 30) / (exp(0.0687 * (V + 30)) - 1))
  d(xs2)/dtime = (xs2_infinity - xs2) / tau_xs2
Component time_independent_potassium_current
  g_K1 = 0.75 * sqrt(Ko / 5.4)
  E_K = R * T / F * ln(Ko / Ki)
  i_K1 = g_K1 * K1_infinity * (V - E_K)
Component time_independent_potassium_current_K1_gate
  alpha_K1 = 1020 / (1 + exp(0.2385 * (V - E_K - 59.215)))
  beta_K1 = 1000 * (0.49124 * exp(0.08032 * (V - E_K + 5.476)) + exp(0.06175 * (V - E_K - 594.31))) / (1 + exp((-0.5143) * (V - E_K + 4.753)))
  K1_infinity = alpha_K1 / (alpha_K1 + beta_K1)
Component plateau_potassium_current
  values: g_Kp = 0.00552 milliS per microF
  Kp = 1 / (1 + exp((7.488 - V) / 5.98))
  i_Kp = g_Kp * Kp * (V - E_K)
Component sodium_activated_potassium_current
  values: nKNa = 2.8, kdKNa = 66 millimolar
  g_K_Na = 0 * 0.12848
  pona = 0.85 / (1 + (kdKNa / Nai)^nKNa)
  pov = 0.8 - 0.65 / (1 + exp((V + 125) / 15))
  i_K_Na = g_K_Na * pona * pov * (V - E_K)
Component ATP_sensitive_potassium_current
  values: i_K_ATP_on = 1, nATP = 0.24, nicholsarea = 5e-05, ATPi = 3 millimolar, hATP = 2, kATP = 0.00025 millimolar
  g_K_ATP = i_K_ATP_on * 0.000193 / nicholsarea
  pATP = 1 / (1 + (ATPi / kATP)^hATP)
  GKbaraATP = g_K_ATP * pATP * (Ko / 4)^nATP
  i_K_ATP = GKbaraATP * (V - E_K)
Component transient_outward_current
  g_to = 0.05
  rvdv = exp(V / 100)
  i_to = g_to * zdv^3 * ydv * rvdv * (V - E_K)
Component transient_outward_current_zdv_gate
  values: zdv = 0.0114
  alpha_zdv = 10000 * exp((V - 40) / 25) / (1 + exp((V - 40) / 25))
  beta_zdv = 10000 * exp((-(V + 90)) / 25) / (1 + exp((-(V + 90)) / 25))
  tau_zdv = 1 / (alpha_zdv + beta_zdv)
  zdv_ss = alpha_zdv / (alpha_zdv + beta_zdv)
  d(zdv)/dtime = (zdv_ss - zdv) / tau_zdv
Component transient_outward_current_ydv_gate
  values: ydv = 0.99998
  alpha_ydv = 15 / (1 + exp((V + 60) / 5))
  beta_ydv = 100 * exp((V + 25) / 5) / (1 + exp((V + 25) / 5))
  tau_ydv = 1 / (alpha_ydv + beta_ydv)
  ydv_ss = alpha_ydv / (alpha_ydv + beta_ydv)
  d(ydv)/dtime = (ydv_ss - ydv) / tau_ydv
Component sarcolemmal_calcium_pump
  values: K_mpCa = 0.0005 millimolar, I_pCa = 1.15 microA per microF
  i_p_Ca = I_pCa * Cai / (K_mpCa + Cai)
Component sodium_background_current
  values: g_Nab = 0.004 milliS per microF
  i_Na_b = g_Nab * (V - E_Na)
Component calcium_background_current
  values: g_Cab = 0.003016 milliS per microF
  E_Ca = R * T / (2 * F) * ln(Cao / Cai)
  i_Ca_b = g_Cab * (V - E_Ca)
Component sodium_potassium_pump
  values: I_NaK = 2.25 microA per microF, K_mNai = 10 millimolar, K_mKo = 1.5 millimolar
  sigma = 1 / 7 * (exp(Nao / 67.3) - 1)
  f_NaK = 1 / (1 + 0.1245 * exp((-0.1) * V * F / (R * T)) + 0.0365 * sigma * exp((-V) * F / (R * T)))
  i_NaK = I_NaK * f_NaK * 1 / (1 + (K_mNai / Nai)^2) * Ko / (Ko + K_mKo)
Component non_specific_calcium_activated_current
  values: K_m_ns_Ca = 0.0012 millimolar
  P_ns_Ca = 0 * 1.75e-07
  I_ns_Na = P_ns_Ca * 1^2 * V * F^2 / (R * T) * (gamma_Nai * Nai * exp(1 * V * F / (R * T)) - gamma_Nao * Nao) / (exp(1 * V * F / (R * T)) - 1)
  I_ns_K = P_ns_Ca * 1^2 * V * F^2 / (R * T) * (gamma_Ki * Ki * exp(1 * V * F / (R * T)) - gamma_Ko * Ko) / (exp(1 * V * F / (R * T)) - 1)
  i_ns_Na = I_ns_Na * 1 / (1 + (K_m_ns_Ca / Cai)^3)
  i_ns_K = I_ns_K * 1 / (1 + (K_m_ns_Ca / Cai)^3)
  i_ns_Ca = i_ns_Na + i_ns_K
Component Na_Ca_exchanger
  values: c1 = 0.00025 microA per microF, c2 = 0.0001 millimolar, gamma = 0.15
  i_NaCa = c1 * exp((gamma - 1) * V * F / (R * T)) * (exp(V * F / (R * T)) * Nai^3 * Cao - Nao^3 * Cai) / (1 + c2 * exp((gamma - 1) * V * F / (R * T)) * (exp(V * F / (R * T)) * Nai^3 * Cao + Nao^3 * Cai))
Component calcium_dynamics
  values: G_rel_max = 60000 per second, G_rel_overload = 4000 per second, tau_tr = 0.18 second, K_mrel = 0.0008 millimolar, delta_Ca_ith = 0.00018 millimolar, CSQN_max = 10 millimolar, K_mCSQN = 0.8 millimolar, K_mup = 0.00092 millimolar, I_up = 8.75 millimolar per second, Ca_NSR_max = 15 millimolar, Cai = 0.000123 millimolar, Cao = 1.8 millimolar, Ca_JSR = 1.763 millimolar, Ca_NSR = 1.764 millimolar, K_mTn = 0.0005 millimolar, K_mCMDN = 0.00238 millimolar, Tn_max = 0.07 millimolar, CMDN_max = 0.05 millimolar, APtrack = 0, APtrack2 = 0, APtrack3 = 0, Cainfluxtrack = 0, OVRLDtrack = 0, OVRLDtrack2 = 0, OVRLDtrack3 = 0, CSQNthresh = 0.7 millimolar, Logicthresh = 0.98
  V_JSR = 0.0048 / 0.68 * V_myo
  V_NSR = 0.0552 / 0.68 * V_myo
  d(APtrack)/dtime = {100000 * (1 - APtrack) - 500 * APtrack if dVdt > 150000; otherwise (-500) * APtrack}
  d(APtrack2)/dtime = {100000 * (1 - APtrack2) - 500 * APtrack2 if APtrack < 0.2 and APtrack > 0.18; otherwise (-500) * APtrack2}
  d(APtrack3)/dtime = {100000 * (1 - APtrack3) - 500 * APtrack3 if APtrack < 0.2 and APtrack > 0.18; otherwise (-10) * APtrack3}
  d(Cainfluxtrack)/dtime = {(-A_cap) * (i_CaCa + i_Ca_T - i_NaCa + i_p_Ca + i_Ca_b) / (2 * V_myo * F) if APtrack > 0.2; 0 if APtrack2 > 0.01 and APtrack <= 0.2; otherwise (-500) * Cainfluxtrack}
  d(OVRLDtrack)/dtime = {50000 * (1 - OVRLDtrack) if 1 / (1 + K_mCSQN / Ca_NSR) > CSQNthresh and OVRLDtrack3 < 0.37 and APtrack3 < 0.37; otherwise (-500) * OVRLDtrack}
  d(OVRLDtrack2)/dtime = {50000 * (1 - OVRLDtrack2) if OVRLDtrack > Logicthresh and OVRLDtrack2 < Logicthresh; otherwise (-500) * OVRLDtrack2}
  d(OVRLDtrack3)/dtime = {50000 * (1 - OVRLDtrack3) if OVRLDtrack > Logicthresh and OVRLDtrack3 < Logicthresh; otherwise (-10) * OVRLDtrack3}
  G_rel = {G_rel_max * (Cainfluxtrack - delta_Ca_ith) / (K_mrel + Cainfluxtrack - delta_Ca_ith) * (1 - APtrack2) * APtrack2 if Cainfluxtrack > delta_Ca_ith; G_rel_overload * (1 - OVRLDtrack2) * OVRLDtrack2 if Cainfluxtrack <= delta_Ca_ith and OVRLDtrack2 > 0; otherwise 0}
  i_rel = G_rel * (Ca_JSR - Cai)
  i_up = I_up * Cai / (Cai + K_mup)
  K_leak = I_up / Ca_NSR_max
  i_leak = K_leak * Ca_NSR
  i_tr = (Ca_NSR - Ca_JSR) / tau_tr
  d(Ca_JSR)/dtime = 1 / (1 + CSQN_max * K_mCSQN / (K_mCSQN + Ca_JSR)^2) * (i_tr - i_rel)
  d(Ca_NSR)/dtime = (-i_tr) * V_JSR / V_NSR - i_leak + i_up
  d(Cai)/dtime = 1 / (1 + CMDN_max * K_mCMDN / (K_mCMDN + Cai)^2 + Tn_max * K_mTn / (K_mTn + Cai)^2) * ((-A_cap) * (i_CaCa + i_Ca_T - 2 * i_NaCa + i_p_Ca + i_Ca_b) / (2 * V_myo * F) + i_rel * V_JSR / V_myo + (i_leak - i_up) * V_NSR / V_myo)
Component ionic_concentrations
  values: Nai = 12.306 millimolar, Nao = 132 millimolar, Ki = 140.22 millimolar, Ko = 4.5 millimolar, A_cap = 1.434e-07 mm2, preplength = 0.001 mm, radius = 0.00011 mm
  volume = pi * preplength * radius^2
  V_myo = 0.68 * volume
  d(Nai)/dtime = (-(i_Na + i_CaNa + i_Na_b + i_ns_Na + i_NaCa * 3 + i_NaK * 3)) * A_cap / (V_myo * F)
  d(Ki)/dtime = (-(i_CaK + i_Kr + i_Ks + i_K1 + i_Kp + i_K_Na + i_K_ATP + i_to + i_ns_K + (-i_NaK) * 2)) * A_cap / (V_myo * F)